A KEGG ortholog group

Diseases:
Deafness, autosomal dominant (H00604)
Persistent hyperplastic primary vitreous (H02112)

Functional classification:
KEGG Orthology (KO) > Brite Hierarchies > Protein families: genetic information processing > Transcription factors
Transcription factors > Eukaryotic type > Basic helix-loop-helix (bHLH) > Tal/Twist/Atonal/Hen, Atonal

This ortholog is atonal protein 1/7.
KEGG ortholog K09083
Symbol: ATOH1_7

Genes in model organisms:
Homo sapiens (human): ATOH7, ATOH1
Mus musculus (house mouse): Atoh1, Atoh7
Drosophila melanogaster (fruit fly): amos, ato, cato
Caenorhabditis elegans (nematode): lin-32
Rattus norvegicus (rat): Atoh7, Atoh1
Danio rerio (zebrafish): atoh1c, atoh1a, atoh7

References:
Brown NL et al. Molecular characterization and mapping of ATOH7, a human atonal homolog with a predicted role in retinal ganglion cell development. Mamm Genome 13:95-101 (2002) PMID:11889557
Helms AW and Johnson JE. Progenitors of dorsal commissural interneurons are defined by MATH1 expression. Development 125:919-28 (1998) PMID:9449674
